41 reactions in ModelSEED biochemistry, ordered through shared intermediates.

1. rxn00493 | L-Phenylalanine:2-oxoglutarate aminotransferase | 2-Oxoglutarate + L-Phenylalanine <=> L-Glutamate + Phenylpyruvate | EC 2.6.1.1, 2.6.1.5, 2.6.1.57, 2.6.1.58, 2.6.1.9; dG'0 -0.0 +/- 0.0 kcal/mol (openTECR)
2. rxn01003 | phenylpyruvate carboxy-lyase (phenylacetaldehyde-forming) | H+ + Phenylpyruvate => CO2 + alpha-Tolualdehyde | EC 4.1.1.-, 4.1.1.43, 4.1.4.3
3. rxn01840 | Phenylacetaldehyde:NAD+ oxidoreductase | H2O + NAD + alpha-Tolualdehyde <=> NADH + H+ + PACT | EC 1.2.1.39, 1.2.1.5; dG'0 7.1 +/- 0.5 kcal/mol (eQuilibrator)
4. rxn01842 | Phenylacetate:CoA ligase | ATP + CoA + PACT => PPi + AMP + H+ + Phenylacetyl-CoA | EC 6.2.1.30; dG'0 -18.4 +/- 0.6 kcal/mol (eQuilibrator)
5. rxn17148 | phenylacetyl-CoA dehydrogenase | H2O + Phenylacetyl-CoA + 2 Quinones <=> Phenylglyoxylyl-CoA + 2 Reduced-Quinones | EC 1.17.5.1
6. rxn05047 | phenylglyoxylyl-CoA hydrolase | H2O + Phenylglyoxylyl-CoA => CoA + H+ + Benzoylformate | EC 3.1.2.25; dG'0 -7.0 +/- 0.4 kcal/mol (eQuilibrator)
7. rxn20534 | PHENGLYOXRED-RXN.c | CoA + H+ + Benzoylformate + Acceptor <=> CO2 + Benzoyl-CoA + Donor-H2 | EC 1.2.-.-
8. rxn20482 | 4-hydroxybenzoyl-CoA reductase (dehydroxylating) | H2O + Benzoyl-CoA + Oxidized-ferredoxins <=> 2 H+ + 4-Hydroxybenzoyl-CoA + Reduced-ferredoxins | EC 1.3.7.9
9. rxn00964 | 4-Hydroxybenzoate:CoA ligase (AMP-forming) | ATP + CoA + 4-Hydroxybenzoate <=> PPi + AMP + 4-Hydroxybenzoyl-CoA | EC 6.2.1.27; dG'0 -1.8 +/- 0.4 kcal/mol (eQuilibrator)
10. rxn00723 | Anthranilate:CoA ligase (AMP-forming) | ATP + CoA + Anthranilate <=> PPi + AMP + Anthranilyl-CoA | EC 6.2.1.32; dG'0 -2.8 +/- 0.4 kcal/mol (eQuilibrator)
11. rxn03865 | R05585 | 3 H+ + Anthranilyl-CoA <=> NH3 + Benzoyl-CoA | EC 1.4.-.-
12. rxn42441 | unnamed reaction | H2O + Benzoyl-CoA + Oxidized-2-4Fe-4S-Ferredoxins <=> 2 H+ + 4-Hydroxybenzoyl-CoA + Reduced-2-4Fe-4S-Ferredoxins | EC 1.3.7.9
13. rxn01035 | benzoate:CoA ligase (AMP-forming) | ATP + CoA + Benzoate <=> PPi + AMP + Benzoyl-CoA | EC 6.2.1.25; dG'0 -2.8 +/- 0.4 kcal/mol (eQuilibrator)
14. rxn03867 | R05587 | CoA + Benzoylsuccinyl-CoA <=> Succinyl-CoA + Benzoyl-CoA | EC 2.3.1.-, 2.3.1.M17; dG'0 -6.7 +/- 0.7 kcal/mol (eQuilibrator)
15. rxn03868 | R05588 | Succinyl-CoA + Benzylsuccinate <=> Succinate + Benzylsuccinyl-CoA | EC 2.8.3.15; dG'0 -0.2 +/- 0.4 kcal/mol (eQuilibrator)
16. rxn25055 | (R)-benzylsuccinyl-CoA dehydrogenase | 2 H+ + Benzylsuccinyl-CoA + 2 ETF-Oxidized <=> E-Phenylitaconyl-CoA + 2 ETF-Reduced | EC 1.3.8.3
17. rxn03878 | R05599 | H2O + E-Phenylitaconyl-CoA <=> (Hydroxymethylphenyl)succinyl-CoA | EC 4.2.1.-; dG'0 0.2 +/- 0.5 kcal/mol (eQuilibrator)
18. rxn03860 | (3S)-3-Hydroxyacyl-CoA:NAD+ oxidoreductase | NAD + (Hydroxymethylphenyl)succinyl-CoA <=> NADH + H+ + Benzoylsuccinyl-CoA | EC 1.1.1.35; dG'0 6.4 +/- 0.3 kcal/mol (eQuilibrator)
19. rxn03872 | R05593 | H2O + 6-Oxo-2-hydroxycyclohexane-1-carboxyl-CoA <=> H+ + 3-Hydroxypimelyl-CoA | EC 3.1.2.-, 3.7.1.21
20. rxn03617 | 3-hydroxypimeloyl-CoA:NAD+ oxidoreductase | NAD + 3-Hydroxypimelyl-CoA <=> NADH + H+ + 3-Ketopimelyl-CoA | EC 1.1.1.259; dG'0 6.4 +/- 0.3 kcal/mol (eQuilibrator)
21. rxn03866 | R05586 | CoA + 3-Ketopimelyl-CoA <=> Acetyl-CoA + Glutaryl-CoA | EC 2.3.1.-; dG'0 -7.4 +/- 0.4 kcal/mol (eQuilibrator)
22. rxn03876 | Cyclohexa-1,5-dienecarbonyl-CoA hydro-lyase | H2O + Cyclohexa-1,5-dienecarbonyl-CoA <=> 6-Hydroxycyclohex-1-enecarbonyl-CoA | EC 4.2.1.100; dG'0 -0.0 +/- 0.0 kcal/mol (openTECR)
23. rxn03863 | R05581 | NAD + 6-Hydroxycyclohex-1-enecarbonyl-CoA <=> NADH + H+ + 6-Ketoxycyclohex-1-ene-1-carboxyl-CoA | EC 1.1.1.-, 1.1.1.368; dG'0 4.6 +/- 0.7 kcal/mol (eQuilibrator)
24. rxn03877 | Benzylsuccinate fumarate-lyase | Fumarate + Toluol <=> Benzylsuccinate | EC 4.1.99.11; dG'0 -10.2 +/- 0.5 kcal/mol (eQuilibrator)
25. rxn03882 | R05603 | H2O + CO2 + Phenylphosphate <=> Phosphate + H+ + 4-Hydroxybenzoate | EC 6.4.1.-
26. rxn17231 | benzoyl-CoA reductase | 2 ADP + 2 Phosphate + Cyclohexa-1,5-dienecarbonyl-CoA + Oxidized-ferredoxins <=> 2 H2O + 2 ATP + Benzoyl-CoA + Reduced-ferredoxins | EC 1.3.7.8
27. rxn20536 | phenol kinase | H2O + Phenylphosphate => Phosphate + Phenol
28. rxn40437 | 6-oxocyclohex-1-ene-1-carbonyl-CoA hydro-lyase (2-hydroxy-6-oxocyclohexane-1-carbonyl-CoA-forming) | 6-Oxo-2-hydroxycyclohexane-1-carboxyl-CoA => H2O + 6-Ketoxycyclohex-1-ene-1-carboxyl-CoA | dG'0 -14.5 +/- 0.7 kcal/mol (eQuilibrator)
29. rxn43023 | unnamed reaction | 2 ADP + 2 Phosphate + Cyclohexa-1,5-dienecarbonyl-CoA + 2 Oxidized-ferredoxins <=> 2 H2O + 2 ATP + Benzoyl-CoA + 2 Reduced-ferredoxins | EC 1.3.7.8
30. rxn20533 | phenylacetaldehyde:NAD+ oxidoreductase | H2O + NAD + alpha-Tolualdehyde => NADH + 2 H+ + Phenylacetic acid | EC 1.2.1.39; dG'0 -7.9 +/- 0.6 kcal/mol (eQuilibrator)
31. rxn39345 | Phenylacetate:CoA ligase | ATP + CoA + Phenylacetic acid <=> PPi + AMP + Phenylacetyl-CoA | EC 6.2.1.30; dG'0 -3.5 +/- 0.6 kcal/mol (eQuilibrator)
32. rxn35636 | phenylacetyl-CoA dehydrogenase | H2O + Phenylacetyl-CoA + 2 p-Benzosemiquinone <=> 2 H+ + 2 Quinol + Phenylglyoxylyl-CoA | EC 1.17.5.1
33. rxn35635 | phenylacetyl-CoA dehydrogenase | Phenylglyoxylyl-CoA + 2 Phytonadiol => H2O + Phenylacetyl-CoA + 2 Vitamin K1 | EC 1.17.5.1
34. rxn35637 | phenylacetyl-CoA dehydrogenase | H2O + Phenylacetyl-CoA + 2 2-Demethylmenaquinone 8 <=> Phenylglyoxylyl-CoA + 2 2-Demethylmenaquinol 8 | EC 1.17.5.1
35. rxn35638 | phenylacetyl-CoA dehydrogenase | H2O + Phenylacetyl-CoA + 2 Demethylphylloquinone <=> Phenylglyoxylyl-CoA + 2 3-phytyl-1,4-naphtoquinol | EC 1.17.5.1
36. rxn25328 | RXN-905.c | (Hydroxymethylphenyl)succinyl-CoA + Acceptor <=> Benzoylsuccinyl-CoA + Donor-H2
37. rxn35639 | phenylacetyl-CoA dehydrogenase | H2O + Phenylacetyl-CoA + 2 Ubiquinone-8 => Phenylglyoxylyl-CoA + 2 Ubiquinol-8 | EC 1.17.5.1
38. rxn35640 | phenylacetyl-CoA dehydrogenase | H2O + Phenylacetyl-CoA + 2 Ubiquinone-9 => Phenylglyoxylyl-CoA + 2 ubiquinol(9) | EC 1.17.5.1
39. rxn35641 | phenylacetyl-CoA dehydrogenase | H2O + Phenylacetyl-CoA + 2 Ubidecarenone => Phenylglyoxylyl-CoA + 2 ubiquinol(10) | EC 1.17.5.1
40. rxn46187 | unnamed reaction | Benzylsuccinyl-CoA + ETF-Oxidized <=> E-Phenylitaconyl-CoA + ETF-Reduced | EC 1.3.8.3
41. rxn47476 | unnamed reaction | H2O + Phenylacetyl-CoA + 2 Quinones <=> 2 Phenylglyoxylyl-CoA | EC 1.17.5.1

Name of this MetaCyc pathway: anaerobic aromatic compound degradation (Thauera aromatica)
Classes: Aromatic Compound Degradation; Degradation/Utilization/Assimilation
Contains: anthranilate degradation III (anaerobic); benzoate degradation II (aerobic and anaerobic); benzoyl-CoA degradation II (anaerobic); L-phenylalanine degradation II (anaerobic); phenol degradation II (anaerobic); phenylacetate degradation II (anaerobic); toluene degradation to benzoyl-CoA (anaerobic)